MNXR176510: RXN-12857.c

Reaction: Stizolobinic acid (MNXM1108404) = 5-(L-Alanin-3-yl)-2-hydroxy-cis,cis-muconate 6-semialdehyde (MNXM1368853)
Not balanced or not checked.
Compounds:
- Stizolobinic acid (MNXM1108404; chebi:181950), C9H9NO6, charge 0, SMILES N[C@@H](CC1=CC=C(C(=O)O)OC1=O)C(=O)O
- 5-(L-Alanin-3-yl)-2-hydroxy-cis,cis-muconate 6-semialdehyde (MNXM1368853; seedM:cpd02915), C9H10NO6, charge -1, SMILES [NH3+][C@@H](CC(C=O)C=CC(=O)C(=O)[O-])C(=O)[O-]

The same reaction in each source database:
- ModelSEED rxn23206 (RXN-12857.c): 5-(L-Alanin-3-yl)-2-hydroxy-cis,cis-muconate 6-semialdehyde = 2 H+ + Stizolobinate
